TreR regulon
Aeromonas salmonicida subsp. salmonicida A449, RegPrecise 3

Biological process: Trehalose utilization
Effector: Trehalose-6-phosphate
Regulator family: LacI
Regulator locus tag: ASA_0483
Regulog: TreR - Psychromonadaceae/Aeromonadales
Regulator type: Transcription factor
Regulation mode: repressor
Size: 3 genes in 1 operons
Method: comparative genomics reconstruction; positions are relative to the first gene's start codon

Regulated operons:
- treB-treC-maa. Sites: AAATGGGAACGTTCCCATTT at -138 (score 7.4); AAATGGGAACGATACCAAAA at -92 (score 5.2). Genes: treB (ASA_0484): PTS system, trehalose-specific IIB component (EC 2.7.1.69) / PTS system, trehalose-specific IIC component (EC 2.7.1.69); treC (ASA_0485): Trehalose-6-phosphate hydrolase (EC 3.2.1.93); maa (ASA_0486): Putative maltose O-acetyltransferase.
